Protein complexes predicted from mass spectrometry experiments, hu.MAP 3.0, confidence level 4 of 6 (1 is the highest)
Organism: Homo sapiens

Complex 09611.1: TLCD1, SLC6A15
Complex 09612.1: MYBPHL, DPCD, PLEKHA6
Complex 09613.1: SLC41A1, SLC35A5
Complex 09614.1: IFIT3, IFNA14, IFIT2, IFIT1, PHACTR4
Complex 09615.1: CAVIN1, CAVIN3, MRFAP1L1, TRPM7, TMEM147, MRFAP1
Complex 09616.1: WDR46, ZFP37
Complex 09617.1: ETV5, ETV1, UBE2E1, DET1, STK40, COP1, TRIB2, ROBO3, TRIB1
Complex 09618.1: TUBA4A, NFXL1, TCP11L2, GGT7
Complex 09619.1: MANF, SGCB, TCTN3
Complex 09620.1: MIMS1, FIS1
Complex 09621.1: SAP18, CASC3, HNRNPCL1, SRSF10, ZRANB2, LUC7L3, SNRNP70, SON, U2AF2, NKTR, EIF4A3, CLK1, CLK2, CLK3, NCBP2, MAGOH, TRA2B, SRPK2, SRSF3, SRSF2, SRSF11, SRSF1, SRSF4, NCBP1, SRSF9, SRSF6, PPIG, PRP4K, TRA2A, RNPS1, SRSF7, NKAPD1, RBBP6, ZC3H18, SRRM1, NKAP, SNIP1, SREK1, SRSF12, MAGOHB, YTHDC1, SRSF8, SRRT, PNN, CLK4, ARGLU1, CDK12, NFKBIL1, MKRN1, PUF60, GPATCH8, ACIN1, SRRM2, THRAP3, LUC7L2, RBM8A
Complex 09622.1: FGR, CDK4, CDKN2B, CDKN2C, CDKN2D, CDK6, CDKN2A
Complex 09623.1: DEDD, FBXO21, EEF2, CCNF, SKP1, ZXDB, CUL1, FBXO31, FBXW9, FBXO38, FBXL16, TTC9C, FBXO36, FBXO22, FBH1, KDM2B, ARB2A, FBXL8, FBXL18, FBXL15, FBXO44, FBXO9, FBXL4, FBXO4, KDM2A
Complex 09624.1: CLPP, PPA2
Complex 09625.1: EFCAB7, TTC23, IQCE, TTC23L, RFFL
Complex 09626.1: ZNF536, ZEB2, ZNF217, CTBP2, CTBP1, LCORL, ZNF516
Complex 09627.1: NMT2, NMT1, MARCKSL1, RFTN2
Complex 09628.1: MTRF1L, HEMK1
Complex 09629.1: TRAFD1, TBX3, GET3, UBL4A, DNAJB2, BAG6, PDE12, GET4, APOL2
Complex 09630.1: STX11, STXBP1, STXBP2, STX19
Complex 09631.1: O43316, FLNB, HSPB7
Complex 09632.1: NCR1, F3, LGALS12, FCRL2
Complex 09633.1: CCDC85C, DEMA1, PPP1R11, PPP1R37, ZFYVE9, PPP1CC, PPP1R2, PPP1CA, PPP1CB, RASSF7, PPP1R8, TP53BP2, PPP1R7, CCDC85B, CCDC181, RASIP1, PPP1R18, CNST, ZFYVE16, LMTK2, RASSF8, KIF18A, CSRNP3, PPP1R13B, FRMD6, CSRNP1, C12orf57, CSRNP2, SH2D4A, TANC2, PLCL2, SHOC2
Complex 09634.1: BLTP3B, DYNC1I1, HMMR, DYNLT3, DYNLL1, MORC3, KANK1, FAM117B, GLCCI1, ZNF710, SECISBP2L, DYNLL2, SACK1D, DYNLRB1, ZNF608
Complex 09635.1: CS, MYCBP2, FBXO45, IGFBP4, INHBE, SPRYD3, NMNAT2, IL25, PCDH10, HEY1
Complex 09636.1: PRKN, RBBP6, SRSF8
Complex 09637.1: SAP18, EPB41L2, U2AF2, NKTR, NCBP2, TRA2B, PPIG, PRP4K, RNPS1, RSBN1L, ZC3H18, VANGL1, SNIP1, SREK1, SRSF8, SETD2, EPB41L1, CWC22, NFKBIL1, GPATCH8, ACIN1
Complex 09638.1: DHX16, PPIG, GPKOW
Complex 09639.1: MFAP1, RBM6, PRPF38A
Complex 09640.1: RPL38, RBIS, MRPL34
Complex 09641.1: SACK1G, WDR62, KIF1B, RAF1, ARAF, HDAC4, EML3, PTOV1, RASSF8, AFAP1L1, PARD3, HDAC7
Complex 09642.1: B4GALT5, CPD, HSPA13, DSC3, DEPDC1, IL20RB, C5orf15, ABHD14A, TMEM59, ITM2B
Complex 09643.1: ALKBH5, POLDIP3, SLC35B3
Complex 09644.1: SYNGR3, ARMC6, SLC39A9
Complex 09645.1: MXI1, MNT, MXD3
Complex 09646.1: SHTN1, CCDC89, KIF20B
Complex 09647.1: IFNA2, IFNA7, IFNA6, IFNA4, IFNA16, ISG15, UBA7, UBR3
Complex 09648.1: STC2, ELSPBP1
Complex 09649.1: XRCC6, XRCC5, LIG4, WRN, NEIL1
Complex 09650.1: MMUT, GRPEL2
